Type: natural product

Targets:
- 5-HT1D receptor [HTR1D] (antagonist; pKi 7.7-8.0; human; PMID 8967979)
- 5-HT2A receptor [HTR2A] (antagonist; pKi 6.8; human; PMID 8663249)
- 5-HT5A receptor [Htr5a] (antagonist; pKi 5.3-6.0; mouse; PMID 8450829, 8549774)
- 5-HT6 receptor [Htr6] (antagonist; pKi 7.0-8.4; rat; PMID 9225298)
- 5-HT7 receptor [Htr7] (agonist, full agonist; pKi 7.0; mouse; PMID 8394987)

Ligand: bufotenine